Reaction: diphosphate (MNXM11) + H(+) (MNXM1) + AMP (MNXM728294) + (indol-3-yl)acetyl-L-aspartate (MNXM8730) = L-aspartate (MNXM1364497) + (indol-3-yl)acetate (MNXM383) + ATP (MNXM3)
Mass and charge balanced.

The same reaction in each source database:
- MetaCyc: (indol-3-yl)acetate + L-aspartate + ATP => H+ + (indol-3-yl)acetyl-L-aspartate + AMP + diphosphate
- ModelSEED: ATP + L-Aspartate + Indoleacetate = PPi + AMP + 2 H+ + IAA-Asp

Names: RXN-2946.c; RXN-2946; rxn1118_p
EC numbers: 6.3; 6.3.-.-
Source identifiers: MetaCyc RXN-2946, ModelSEED rxn23822, ModelSEED rxn32298
MetaNetX MNXR121646
